Pathway figure: Metabolic engineering of cottonseed oil biosynthesis pathway via RNA interference
Paper: Metabolic engineering of cottonseed oil biosynthesis pathway via RNA interference. Zhongping Xu, et al. Sci Rep. 2016;6:33342. PMC5020431, Figure 1

Caption: PEPC (Phosphoenolpyruvate carboxylase) drives considerable carbon flux (Phosphoenolpyruvate) into TCA cycle and eventually control protein synthesis. Phosphoenolpyruvate is also the major substrate in the lipid biosynthesis pathway and ACC (Acetyl-CoA carboxylase) is the major enzyme that controls fatty acid biosynthesis. Since both protein and lipid biosynthesis pathway share the same substrate, the deceased consumption of phosphoenolpyruvate of either pathway is helpful to increase the final product (oil or protein) in the other pathway. In this report, the PEPC was downregulated via RNAi and theoretically decreased the carbon flow into the TCA cycle.
